2-hydroxy-6-oxohepta-2,4-dienoate hydrolase
Rhea reaction RHEA:59220

Enzyme classification: EC 3.7.1.25, 2-hydroxy-6-oxohepta-2,4-dienoate hydrolase
Equation: (2Z,4E)-2-hydroxy-6-oxohepta-2,4-dienoate + H2O = (2Z)-2-hydroxypenta-2,4-dienoate + acetate + H(+)
Left side:
- (2Z,4E)-2-hydroxy-6-oxohepta-2,4-dienoate: CHEBI:144490; formula C7H7O4, charge -1; SMILES CC(=O)/C=C/C=C(\O)C(=O)[O-]
- H2O [water]: CHEBI:15377; formula H2O, charge 0; SMILES O
Right side:
- (2Z)-2-hydroxypenta-2,4-dienoate: CHEBI:67152; formula C5H5O3, charge -1; SMILES C=C/C=C(\O)C(=O)[O-]
- acetate: CHEBI:30089; formula C2H3O2, charge -1; SMILES CC(=O)[O-]
- H(+) [hydron]: CHEBI:15378; formula H, charge 1; SMILES [H+]
Reaction SMILES (left to right): CC(=O)/C=C/C=C(\O)C(=O)[O-].[H]O[H]>>C=C/C=C(\O)C(=O)[O-].CC(=O)[O-].[H+]
Status: approved, chemically balanced.
Gene Ontology function: GO:0018765 2-hydroxy-6-oxohepta-2,4-dienoate hydrolase activity
Cross-references: MetaCyc 2-OH-6-OXOHEPTA-2-4-DIENOATE-HYDR-RXN

Enzymes curated in Swiss-Prot (1 proteins, 1 organisms):
- Pseudomonas putida (strain ATCC 700007 / DSM 6899 / JCM 31910 / BCRC 17059 / LMG 24140 / F1): todF, 2-hydroxy-6-oxo-2,4-heptadienoate hydrolase (P23133; curator inference; PMID:7944378)

Literature: PMID:1856161, PMID:7944378, PMID:4347965, PMID:1916282
